# uncharacterized protein
KEGG ortholog K00243

## Functional classification
* KEGG Orthology (KO) > Not Included in Pathway or Brite > Poorly characterized > Function unknown

## Genes in model organisms
* Bacillus subtilis subsp. subtilis 168: yitL
* Pseudomonas aeruginosa PAO1: PA1116

## Cross-references
* COG: COG2996

## References
* Kaito C et al. Silkworm pathogenic bacteria infection model for identification of novel virulence genes. Mol Microbiol 56:934-44 (2005) PMID:15853881
